Caption: DAP pathway for lysine biosynthesis. LysC, aspartate kinase; ASD, aspartate-semialdehyde dehydrogenase; DapA, 4-hydroxy-tetrahydrodipicolinate synthase; DapB, 4-hydroxy-tetrahydrodipicolinate reductase; ALD/AGD, LL-diaminopimelate aminotransferase; DapF, diaminopimelate epimerase; LysA, diaminopimelate decarboxylase.
Paper: Biosynthetic pathways and related genes regulation of bioactive ingredients in mulberry leaves. Na Lu, et al. Plant Signal Behav. 2023;18(1):2287881. PMC10761104, F2
Pathway figure: Biosynthetic pathways and related genes regulation of bioactive ingredients in mulberry leaves
